A KEGG ortholog group

[Pathways]
* Amyotrophic lateral sclerosis (map05014)
* Pathways of neurodegeneration - multiple diseases (map05022)

Name of this ortholog: copper chaperone for superoxide dismutase
KEGG ortholog K04569
Symbol: CCS

[Genes in model organisms]
* Homo sapiens (human): CCS
* Mus musculus (house mouse): Ccs
* Drosophila melanogaster (fruit fly): Ccs
* Saccharomyces cerevisiae (budding yeast): CCS1
* Arabidopsis thaliana (thale cress): CCS
* Rattus norvegicus (rat): Ccs
* Danio rerio (zebrafish): ccs
* Oryza sativa japonica (Japanese rice): CCS

[References]
* Chu CC et al. A copper chaperone for superoxide dismutase that confers three types of copper/zinc superoxide dismutase activity in Arabidopsis. Plant Physiol 139:425-36 (2005) doi:10.1104/pp.105.065284
